Pathway: L-methionine biosynthesis via de novo pathway
Organism: Bifidobacterium longum (strain NCC 2705)

Class: Amino-acid biosynthesis

Sub-pathway: L-methionine from L-homocysteine (MetE route)
Step 1 of 1: 5-methyltetrahydropteroyltriglutamate--homocysteine methyltransferase, gene metE (BL0798), UniProt Q8G651, EC 2.1.1.14
  5-methyltetrahydropteroyltri-L-glutamate + L-homocysteine = tetrahydropteroyltri-L-glutamate + L-methionine [RHEA:21196]
  Cofactors: Zn(2+)
  Evidence for the pathway: by sequence model
